Malonyl-CoA biosynthesis in Campylobacter jejuni subsp. jejuni serotype O:2 (strain ATCC 700819 / NCTC 11168)

Class: Lipid metabolism

Sub-pathway: malonyl-CoA from acetyl-CoA
Step 1 of 1: Acetyl-coenzyme A carboxylase carboxyl transferase subunit alpha, gene accA (Cj0443), UniProt Q9PI62, EC 2.1.3.15
  N(6)-carboxybiotinyl-L-lysyl-[protein] + acetyl-CoA = N(6)-biotinyl-L-lysyl-[protein] + malonyl-CoA [RHEA:54728]
  Location: Cytoplasm
  Function: Component of the acetyl coenzyme A carboxylase (ACC) complex. First, biotin carboxylase catalyzes the carboxylation of biotin on its carrier protein (BCCP) and then the CO(2) group is transferred by the carboxyltransferase to acetyl-CoA to form malonyl-CoA.
  Evidence for the pathway: by sequence model
